Palmitoyl Coenzyme A
Mus musculus, Comparative Toxicogenomics Database, MeSH D010171

Interactions in context:
- ACOX1 protein results in increased metabolism of Palmitoyl Coenzyme A (PMID 10497882)
- [ACOX1 protein results in increased metabolism of Palmitoyl Coenzyme A] which results in increased chemical synthesis of Hydrogen Peroxide (PMID 10497882)
- benz(a)anthracene promotes the reaction [[ACOX1 protein results in increased metabolism of Palmitoyl Coenzyme A] which results in increased chemical synthesis of Hydrogen Peroxide] (PMID 10497882)
- Dehydroepiandrosterone promotes the reaction [[ACOX1 protein results in increased metabolism of Palmitoyl Coenzyme A] which results in increased chemical synthesis of Hydrogen Peroxide] (PMID 10497882)
- Tetrachlorodibenzodioxin promotes the reaction [[ACOX1 protein results in increased metabolism of Palmitoyl Coenzyme A] which results in increased chemical synthesis of Hydrogen Peroxide] (PMID 10497882)
- Acetylglucosamine inhibits the reaction [Glucose inhibits the reaction [Palmitoyl Coenzyme A analog binds to PPARA protein]] (PMID 18812576)
- Atorvastatin promotes the reaction [Glucose inhibits the reaction [Palmitoyl Coenzyme A analog binds to PPARA protein]] (PMID 18812576)
- Atropine inhibits the reaction [Glucose inhibits the reaction [Palmitoyl Coenzyme A analog binds to PPARA protein]] (PMID 18812576)
- Budesonide inhibits the reaction [Glucose inhibits the reaction [Palmitoyl Coenzyme A analog binds to PPARA protein]] (PMID 18812576)
- Enalapril inhibits the reaction [Glucose inhibits the reaction [Palmitoyl Coenzyme A analog binds to PPARA protein]] (PMID 18812576)
- Fenofibrate promotes the reaction [Glucose inhibits the reaction [Palmitoyl Coenzyme A analog binds to PPARA protein]] (PMID 18812576)
- gamma-Aminobutyric Acid inhibits the reaction [Glucose inhibits the reaction [Palmitoyl Coenzyme A analog binds to PPARA protein]] (PMID 18812576)
- gedunin inhibits the reaction [Glucose inhibits the reaction [Palmitoyl Coenzyme A analog binds to PPARA protein]] (PMID 18812576)
- Glucose inhibits the reaction [Palmitoyl Coenzyme A analog binds to PPARA protein] (PMID 18812576)
- Pravastatin promotes the reaction [Glucose inhibits the reaction [Palmitoyl Coenzyme A analog binds to PPARA protein]] (PMID 18812576)
- Pyrazinamide inhibits the reaction [Glucose inhibits the reaction [Palmitoyl Coenzyme A analog binds to PPARA protein]] (PMID 18812576)
- Saccharin inhibits the reaction [Glucose inhibits the reaction [Palmitoyl Coenzyme A analog binds to PPARA protein]] (PMID 18812576)
- salicylamide inhibits the reaction [Glucose inhibits the reaction [Palmitoyl Coenzyme A analog binds to PPARA protein]] (PMID 18812576)
- Tolazoline inhibits the reaction [Glucose inhibits the reaction [Palmitoyl Coenzyme A analog binds to PPARA protein]] (PMID 18812576)
- Tolmetin inhibits the reaction [Glucose inhibits the reaction [Palmitoyl Coenzyme A analog binds to PPARA protein]] (PMID 18812576)

Effects on cell and tissue processes:
- [1,3-butadiene affects fatty acid metabolic process] which results in increased abundance of Palmitoyl Coenzyme A, in Lung (PMID 34648870)
- [Diclofenac results in decreased long-chain fatty acid-CoA ligase activity] which results in decreased chemical synthesis of Palmitoyl Coenzyme A, in Liver, Mitochondria (PMID 19391105)
